FBXO25: innate immunity interactions
Curated in InnateDB. Organism: Homo sapiens.

- CUL1 interacts with FBXO25 (physical association). anti tag coimmunoprecipitation, epithelial cell, cervical cancer cell line, PMID 16278047; affinity chromatography technology, PMID 16714087; affinity chromatography technology, PMID 16278047; affinity chromatography technology, PMID 20473970
- FBXO25 interacts with SKP1 (physical association). anti tag coimmunoprecipitation, epithelial cell, cervical cancer cell line, PMID 16278047; affinity chromatography technology, PMID 16278047; affinity chromatography technology, PMID 16714087; affinity chromatography technology, PMID 20473970